CMF protocol
Homo sapiens, Comparative Toxicogenomics Database, MeSH C044626

CMF protocol results in decreased expression of protein:
- PROC, PROS1 (PMID 8879681)

CMF protocol results in decreased expression of:
- F7 (PMID 9281254)
